Sphingolipid metabolism
Leveraging altered lipid metabolism in treating B cell malignancies. Jaewoong Lee, et al. Prog Lipid Res. 2024 Jul 17;95(NA). PMC11347096, F4

Schematic representation of sphingolipid metabolism. The pleotropic properties of sphingolipids play a pivotal role in hematopoiesis, migration of lymphocytes, immune response, and the signaling pathway for progression of B cell malignancies. SPT, serine palmitoyl transferase; CerS, dihydroceramide synthase; DES, dihydroceramide desaturase; SPHK, Sphingosine kinase; CerK, ceramide kinase; C1PP, ceramide-1-phosphate phosphatase; GCase, gluco-cylceramidase; GCS, glucosylceramide synthase; SMS, sphingomyelinase synthase; SMase, sphingomyelinase

Possible Homo sapiens genes, matched automatically to the figure's text: DES, SMS, CERK
